EFNB2 (Homo sapiens): relations recorded in Comparative Toxicogenomics Database
Gene-to-gene relations here were derived automatically, often by joining two papers through a shared chemical. They need not mean that one gene acts on the other.

EFNB2 changes the state of EPHB4.
EFNB2 has its expression controlled by NOG [PMID 27188386]; TGFB1 [PMID 30165855].
EFNB2 is affected by (-)-epigallocatechin 3-gallate [PMID 16084531, 22079256]; 17beta-estradiol [PMID 16474171, 17404688, 30165855, 32145629]; 2-methylcholine [PMID 21179406]; 5-fluorouracil [PMID 15352031]; Copper [PMID 20971185]; Enterolactone [PMID 19167446]; Licochalcone B [PMID 33647349]; N(alpha)-methyl-L-tryptophan [PMID 31054353]; N-acetyl-L-cysteine [PMID 16084531]; Resveratrol [PMID 19167446]; Zinc deficiency [PMID 18593933]; actinomycin D [PMID 16688769]; afimoxifene [PMID 16849584]; aldehyde [PMID 25014914]; all-trans-retinoic acid [PMID 16688769, 23724009, 23830798]; aristolochic acid A [PMID 33212167]; atrazine [PMID 22378314]; benzo[a]pyrene [PMID 27901495]; benzo[a]pyrene diol epoxide I [PMID 20018196]; birabresib [PMID 35486664]; bisphenol A [PMID 16474171, 29275510, 32145629]; butanal [PMID 26079696]; calcitriol [PMID 16002434, 21592394]; celastrol [PMID 17010675]; chloropicrin [PMID 26352163].
EFNB2 is affected by cisplatin [PMID 27392435]; coumestrol [PMID 19167446]; dorsomorphin [PMID 27188386]; entinostat [PMID 26272509, 27188386]; formaldehyde [PMID 20655997]; gedunin [PMID 17010675]; genistein [PMID 16474171, 26865667]; hydrogen peroxide [PMID 20044591]; isobutanol [PMID 29432896]; lithocholic acid [PMID 21479221]; methylisothiazolinone [PMID 31629900]; naphthoquinone [PMID 23811387]; paracetamol [PMID 21420995]; pentanal [PMID 26079696]; polychlorobiphenyl [PMID 16474171]; potassium chromate [PMID 22079256]; progesterone [PMID 17404688]; propanal [PMID 26079696]; quercetin [PMID 21632981]; silicon dioxide [PMID 23806026, 25351596, 25895662]; sodium arsenite [PMID 12727804, 28595984, 34032870, 35314868]; sulforaphane [PMID 31838189]; sunitinib [PMID 31533062]; testosterone [PMID 21592394]; testosterone enanthate [PMID 17440010].
EFNB2 is affected by trichostatin A [PMID 24935251]; tris(2-butoxyethyl) phosphate [PMID 29024780]; tunicamycin [PMID 22378314]; urethane [PMID 28818685]; valproic acid [PMID 24383497, 24935251, 25979313, 29154799]; zoledronic acid [PMID 24714768].
EFNB2 is in a complex with EPHB4.